Curated chemical-gene interactions, Comparative Toxicogenomics Database
Organism: Homo sapiens

The compound results in decreased activity of protein:
- DIO1 (PMID 29228274)

Effects on cell and tissue processes:
- the compound results in increased cellular response to DNA damage stimulus, in Spleen, Lymphocytes, Cell Line (PMID 19591892)

Compound: diclosulam (MeSH C415325)
